MNXR170614: acyl-CoA:acyl-CoA alkyltransferase

Reaction: 2 CoA (MNXM727276) + an (R)-2-alkyl-3-oxoalkanoate (MNXM742185) = an acyl-CoA (MNXM729257) + a 1,2-saturated acyl-CoA (MNXM742813) + H2O (WATER)
Not balanced or not checked.
Compounds:
- CoA (MNXM727276; chebi:57287), C21H32N7O16P3S, charge -4, SMILES CC(C)(COP(=O)([O-])OP(=O)([O-])OC[C@H]1O[C@@H](N2C=NC3=C2N=CN=C3N)[C@H](O)[C@@H]1OP(=O)([O-])[O-])[C@@H](O)C(=O)NCCC(=O)NCCS
- an (R)-2-alkyl-3-oxoalkanoate (MNXM742185; chebi:138341), C3HO3*2, charge -1, SMILES [*]C(=O)[C@@H]([*])C(=O)[O-]
- an acyl-CoA (MNXM729257; chebi:58342), C22H31N7O17P3S*, charge -4, SMILES [*]C(=O)SCCNC(=O)CCNC(=O)[C@H](O)C(C)(C)COP(=O)([O-])OP(=O)([O-])OC[C@H]1O[C@@H](N2C=NC3=C2N=CN=C3N)[C@H](O)[C@@H]1OP(=O)([O-])[O-]
- a 1,2-saturated acyl-CoA (MNXM742813; chebi:142092), C23H33N7O17P3S*, charge -4, SMILES [*]CC(=O)SCCNC(=O)CCNC(=O)[C@H](O)C(C)(C)COP(=O)([O-])OP(=O)([O-])OC[C@H]1O[C@@H](N2C=NC3=C2N=CN=C3N)[C@H](O)[C@@H]1OP(=O)([O-])[O-]
- H2O (WATER; mnx:WATER), H2O, charge 0, SMILES [H]O[H]
EC numbers: 2.3.3.20 (acyl-CoA:acyl-CoA alkyltransferase)

The same reaction in each source database:
- Rhea 55980: a 1,2-saturated acyl-CoA + an acyl-CoA + H2O = an (R)-2-alkyl-3-oxoalkanoate + 2 CoA + H(+)
